Compound: Fenpropidin
KEGG compound C18726

Properties:
Formula: C19H31N
Exact mass: 273.2457
Mol weight: 273.46

Classification:
Pesticides > Pesticides > Fungicides > Others

Cross-references:
CAS: 67306-00-7
PubChem: 124489400
ChEBI: 81917
